Organism: Homo sapiens
Source: Surfaceome, subclasses

Members (2):
1. RHAG, RHCG

Category: Other;SLC;SLC42(Rh)